Pathway: myo-inositol degradation into acetyl-CoA
Organism: Listeria monocytogenes serotype 4a (strain HCC23)

Class: Polyol metabolism

Sub-pathway: acetyl-CoA from myo-inositol
Step 4 of 7: 5-deoxy-glucuronate isomerase, gene iolB (LMHCC_2252), UniProt B8DCT7, EC 5.3.1.30
  5-deoxy-D-glucuronate = 5-dehydro-2-deoxy-D-gluconate [RHEA:25840]
  Function: Involved in the isomerization of 5-deoxy-glucuronate (5DG) to 5-dehydro-2-deoxy-D-gluconate (DKG or 2-deoxy-5-keto-D-gluconate).
  Evidence for the pathway: by sequence model
Step 5 of 7: 5-dehydro-2-deoxygluconokinase, gene iolC (LMHCC_2251), UniProt B8DCT6, EC 2.7.1.92
  5-dehydro-2-deoxy-D-gluconate + ATP = 6-phospho-5-dehydro-2-deoxy-D-gluconate + ADP + H(+) [RHEA:13497]
  Evidence for the pathway: by sequence model
Step 7 of 7: Malonate-semialdehyde dehydrogenase, gene iolA (LMHCC_2253), UniProt B8DCT8, EC 1.2.1.27
  3-oxopropanoate + NAD(+) + CoA + H2O => hydrogencarbonate + acetyl-CoA + NADH + H(+) [RHEA:76615]
  2-methyl-3-oxopropanoate + NAD(+) + CoA + H2O => propanoyl-CoA + hydrogencarbonate + NADH + H(+) [RHEA:20804]
  Function: Catalyzes the oxidation of malonate semialdehyde (MSA) and methylmalonate semialdehyde (MMSA) into acetyl-CoA and propanoyl-CoA, respectively. Is involved in a myo-inositol catabolic pathway. Bicarbonate, and not CO2, is the end-product of the enzymatic reaction.
  Evidence for the pathway: by sequence model
